MNXR189137: Formation of 15-Keto-Prostaglandin F2A

Reaction: NADH + 15-oxoprostaglandin F2alpha + H(+) = prostaglandin F2alpha + NAD(+)
Mass and charge balanced.
Compounds:
- NADH (MNXM10; chebi:57945), C21H27N7O14P2, charge -2, SMILES NC(=O)C1=CN([C@@H]2O[C@H](COP(=O)([O-])OP(=O)([O-])OC[C@H]3O[C@@H](N4C=NC5=C4N=CN=C5N)[C@H](O)[C@@H]3O)[C@@H](O)[C@H]2O)C=CC1
- 15-oxoprostaglandin F2alpha (MNXM1104949; chebi:133409), C20H31O5, charge -1, SMILES CCCCCC(=O)/C=C/[C@@H]1[C@@H](C/C=C\CCCC(=O)[O-])[C@@H](O)C[C@H]1O
- H(+) (MNXM1; mnx:PROTON), H, charge 1, SMILES [H+]
- prostaglandin F2alpha (MNXM1364070; chebi:57404), C20H33O5, charge -1, SMILES CCCCC[C@H](O)/C=C/[C@@H]1[C@@H](C/C=C\CCCC(=O)[O-])[C@@H](O)C[C@H]1O
- NAD(+) (MNXM8; chebi:57540), C21H26N7O14P2, charge -1, SMILES NC(=O)C1=CC=C[N+]([C@@H]2O[C@H](COP(=O)([O-])OP(=O)([O-])OC[C@H]3O[C@@H](N4C=NC5=C4N=CN=C5N)[C@H](O)[C@@H]3O)[C@@H](O)[C@H]2O)=C1
EC numbers: 1.1.1.141 (15-hydroxyprostaglandin dehydrogenase (NAD(+))); 1.1.1.196 (15-hydroxyprostaglandin-D dehydrogenase (NADP(+)))

The same reaction in each source database:
- BiGG 15KPROSTGF2c (Formation of 15-Keto-Prostaglandin F2A): H+ + Nicotinamide adenine dinucleotide - reduced + 15-Keto-Prostaglandin F2A = Nicotinamide adenine dinucleotide + Prostaglandin F2alpha
- KEGG R02683 ((5Z,13E)-(15S)-9alpha,11alpha,15-trihydroxyprosta-5,13-dienoate:NAD+ 15-oxidoreductase): Prostaglandin F2alpha + NAD+ <=> 15-Keto-prostaglandin F2alpha + NADH + H+
- MetaCyc RXN-21138: prostaglandin F2alpha + NAD+ => 15-dehydro-prostaglandin F2alpha + NADH + H+
- ModelSEED rxn01941 ((5Z,13E)-(15S)-9alpha,11alpha,15-Trihydroxyprosta-5,13-dienoate:NAD+ 15-oxidoreductase; (5Z,13E)-(15S)-9alpha,11alpha,15-Trihydroxyprosta-5,13-; (5Z,13E)-(15S)-9alpha,11alpha,15-Trihydroxyprosta-5,13-dienoate:NAD+; 15-oxidoreductase; R02683; dienoate:NADP+ 15-oxidoreductase): NAD + PGF2a = NADH + H+ + 15-Keto-PGF2a
- VMH 15KPROSTGF2c: Nicotinamide adenine dinucleotide + prostaglandin F2alpha(1-) => h + Nicotinamide adenine dinucleotide - reduced + 15-Keto-Prostaglandin F2A
- VMH HMR_1328: h + Nicotinamide adenine dinucleotide - reduced + 9S,11R-Dihydroxy-15-Oxo-5Z,13E-Prostadienoic Acid => Nicotinamide adenine dinucleotide + prostaglandin F2alpha(1-)
